Phospholipid metabolism in Nitratiruptor sp. (strain SB155-2)

Class: Lipid metabolism

Member: Phosphate acyltransferase, gene plsX (NIS_0398), UniProt A6Q203, EC 2.3.1.274
  a fatty acyl-[ACP] + phosphate = an acyl phosphate + holo-[ACP] [RHEA:42292]
  Location: Cytoplasm
  Evidence for the pathway: by sequence model
Member: Glycerol-3-phosphate acyltransferase, gene plsY (NIS_0413), UniProt A6Q218, EC 2.3.1.275
  an acyl phosphate + sn-glycerol 3-phosphate = a 1-acyl-sn-glycero-3-phosphate + phosphate [RHEA:34075]
  Location: Cell inner membrane; Multi-pass membrane protein
  Function: Catalyzes the transfer of an acyl group from acyl-phosphate (acyl-PO(4)) to glycerol-3-phosphate (G3P) to form lysophosphatidic acid (LPA). This enzyme utilizes acyl-phosphate as fatty acyl donor, but not acyl-CoA or acyl-ACP.
  Evidence for the pathway: by sequence model
